ModelSEED biochemistry: EC 4.4.1 (part 1 of 2)

119 reactions.

rxn11706 | rxn11706 | S-(Indolylmethylthiohydroximoyl)-L-cysteine => Indolylmethyl-desulfoglucosinolate | EC 4.4.1.-; not balanced as written (MI:C:3/H:5/N:-1/O:3)
rxn12019 | R08170 | H2O + S-(Indolylmethylthiohydroximoyl)-L-cysteine => NH3 + Pyruvate + H+ + Indolylmethylthiohydroximate | EC 4.4.1.-; KEGG R08170; MetaCyc RXN-19586, RXN-8071
rxn13991 | S-thiohydroximoyl-L-cysteine thiohydroximate-lyase (deaminating; pyruvate-forming) | H2O + S-Alkyl-thiohydroximate <=> NH3 + Pyruvate + Thiohydroximate | EC 4.4.1.-; KEGG R08686; also called S-thiohydroximoyl-L-cysteine thiohydroximate-lyase (deaminating; pyruvate-forming)
rxn14068 | S-(phenylacetothiohydroximoyl)-L-cysteine phenylacetothiohydroximate-lyase (deaminating; pyruvate-forming) | H2O + S-(Phenylacetothiohydroximoyl)-L-cysteine => NH3 + Pyruvate + H+ + Phenylthioacetohydroximate | EC 4.4.1.-; KEGG R08654; MetaCyc RXN-8054; also called S-(phenylacetothiohydroximoyl)-L-cysteine phenylacetothiohydroximate-lyase (deaminating; pyruvate-forming); S-(phenylacetothiohydroximoyl)-L-cysteinephenylacetothiohydroximate-lyase (deaminating
rxn14130 | S-(hydroxyphenylacetothiohydroximoyl)-L-cysteine phenylacetothiohydroximate-lyase (deaminating; pyruvate-forming) | H2O + S-(Hydroxyphenylacetothiohydroximoyl)-L-cysteine => NH3 + Pyruvate + H+ + p-Hydroxyphenylacetothiohydroximate | EC 4.4.1.-; KEGG R08660; MetaCyc RXN-19596; also called S-(hydroxyphenylacetothiohydroximoyl)-L-cysteine phenylacetothiohydroximate-lyase (deaminating; pyruvate-forming); S-(hydroxyphenylacetothiohydroximoyl)-L-cysteinephenylacetothiohydroximate-lyase (deaminating
rxn14339 | S-(4-methylthiobutylthiohydroximoyl)-L-cysteine 4-methylthiobutylthiohydroximate-lyase (deaminating; pyruvate-forming) | H2O + S-(4-Methylthiobutylthiohydroximoyl)-L-cysteine => NH3 + Pyruvate + H+ + 4-Methylthiobutylthiohydroximate | EC 4.4.1.-; KEGG R08667; also called S-(4-methylthiobutylthiohydroximoyl)-L-cysteine 4-methylthiobutylthiohydroximate-lyase (deaminating; pyruvate-forming); S-(4-methylthiobutylthiohydroximoyl)-L-cysteine4-methylthiobutylthiohydroximate-lyase (deaminating
rxn19350 | CYSTHIOCYS-RXN.c | H2O + Cystine <=> NH3 + Pyruvate + Thiocysteine | EC 4.4.1.-, 4.4.1.35; MetaCyc CYSTHIOCYS-RXN
rxn21235 | RXN-10937.c | H2O + DMSP => H+ + Methyl sulfide + Hydracrylic acid | EC 4.4.1.-; MetaCyc RXN-10937
rxn21828 | RXN-11439.c | H2O + 5-methylthiopentylhydroximoyl-cysteinylglycine <=> H+ + L-Serylglycine + 5-methylthiopentylhydroximate | EC 4.4.1.M2; MetaCyc RXN-11439
rxn23062 | RXN-12632.c | H2O + (E)-S-(1-butenyl) cysteine S-oxide <=> NH3 + Pyruvate + 1-butenesulfenate | EC 4.4.1.-; MetaCyc RXN-12632
rxn24582 | RXN-8052.c | H2O + S-(4-methylthiobutylhydroximoyl)-L-cysteine => NH3 + Pyruvate + H+ + 4-Methylthiobutylthiohydroximate | EC 4.4.1.-; MetaCyc RXN-8052
rxn25822 | Dimethylsulfoniopropioyl-CoA synthase | H2O + DMSP-CoA => CoA + H+ + DMSP | EC 4.4.1.-; dG'0 -8.1 +/- 0.4 kcal/mol (eQuilibrator); MetaCyc RXN-9760
rxn26029 | RXN0-279.c | H2O + 3-Sulfinoalanine <=> L-Alanine + Sulfite | EC 4.4.1.-; MetaCyc RXN0-279; Rhea 28278, 28279, 28280, 28281
rxn27041 | RXNQT-4319.c | H2O + S-5-methylthiopentylhydroximoyl-L-cysteine => NH3 + Pyruvate + H+ + 5-methylthiopentylhydroximate | EC 4.4.1.-; MetaCyc RXNQT-4319
rxn27042 | RXNQT-4320.c | H2O + S-6-methylthiohexylhydroximoyl-L-cysteine => NH3 + Pyruvate + H+ + 6-methylthiohexylhydroximate | EC 4.4.1.-; MetaCyc RXNQT-4320
rxn27043 | RXNQT-4321.c | H2O + S-7-methylthioheptylhydroximoyl-L-cysteine => NH3 + Pyruvate + H+ + 7-methylthioheptylhydroximate | EC 4.4.1.-; MetaCyc RXNQT-4321
rxn27044 | RXNQT-4322.c | H2O + S-8-methylthiooctylhydroximoyl-L-cysteine => NH3 + Pyruvate + H+ + 8-methylthiooctylhydroximate | EC 4.4.1.-; MetaCyc RXNQT-4322
rxn27045 | RXNQT-4323.c | H2O + S-9-methylthiononylhydroximoyl-L-cysteine => NH3 + Pyruvate + H+ + 9-methylthiononylhydroximate | EC 4.4.1.-; MetaCyc RXNQT-4323
rxn33023 | RXN-8071 | H2O + S-(Indolylmethylthiohydroximoyl)-L-cysteine => NH3 + Pyruvate + H+ + Indolylmethylthiohydroximate | EC 4.4.1.-; KEGG R08170; MetaCyc RXN-19586, RXN-8071; obsolete duplicate of rxn12019, rxn33036
rxn33036 | RXN-8071 | H2O + S-(Indolylmethylthiohydroximoyl)-L-cysteine => NH3 + Pyruvate + H+ + Indolylmethylthiohydroximate | EC 4.4.1.-; KEGG R08170; MetaCyc RXN-19586, RXN-8071; obsolete duplicate of rxn12019, rxn33023
rxn00742 | L-cystathionine cysteine-lyase (deaminating; 2-oxobutanoate-forming) | H2O + Cystathionine <=> NH3 + L-Cysteine + 2-Oxobutyrate | EC 4.4.1.1; KEGG R01001; MetaCyc CYSTAGLY-RXN; BiGG CYS3, CYSTGL, CYSTGLr; also called Cystathionine gamma-lyase; L-Cystathionine Lysteine-lyase (deaminating); L-cystathionine cysteine-lyase (deaminating); L-cystathionine cysteine-lyase (deaminating, 2-oxobutanoate-forming)
rxn01735 | L-Cystine L-Cysteine-lyase (deaminating) | H2O + L-Cystine <=> NH3 + Pyruvate + Thiocysteine | EC 4.4.1.1, 4.4.1.8; KEGG R02408; MetaCyc CYSTHIOCYS-RXN; Rhea 24927, 24928, 24929, 24930; also called L-Cystine Lysteine-lyase (deaminating); cystathionine beta-lyase, cystine
rxn03263 | Selenomethionine methanethiol-lyase (deaminating) | NH3 + 2-Oxobutyrate + Methaneselenol => H2O + Selenomethionine | EC 4.4.1.1, 4.4.1.11; KEGG R04770
rxn03374 | Selenocystathionine Lysteine-lyase (deaminating) | H2O + Selenocystathionine <=> NH3 + 2-Oxobutyrate + Selenocysteine | EC 4.4.1.1; KEGG R04930; Rhea 31151, 31152, 31153, 31154
rxn14167 | 2-Aminobut-2-enoate aminohydrolase (spontaneous) | H2O + 2-Aminobut-2-enoate => NH3 + 2-Oxobutyrate | EC 4.4.1.1, 4.4.1.11, 4.4.1.2; dG'0 -7.3 +/- 1.3 kcal/mol (Group contribution); KEGG R08637
rxn14190 | L-cystathionine cysteine-lyase | Cytidine => L-Cysteine + 2-Aminobut-2-enoate | EC 4.4.1.1; KEGG R08632; not balanced as written (MI:C:-2/H:1/N:-1/O:-1/S:1)
rxn19903 | HOMOSERDEAM-RXN.c | L-Homoserine => NH3 + 2-Oxobutyrate | EC 4.4.1.1; dG'0 -7.5 +/- 0.9 kcal/mol (Group contribution); MetaCyc HOMOSERDEAM-RXN; Rhea 24923, 24924, 24925, 24926
rxn30306 | L-Cystathionine Lysteine-lyase (deaminating) | H2O + Cystathionine <=> NH3 + L-Cysteine + 2-Oxobutyrate | EC 4.4.1.1; KEGG R01001; MetaCyc CYSTAGLY-RXN; BiGG CYS3, CYSTGL, CYSTGLr; also called Cystathionine gamma-lyase; L-cystathionine cysteine-lyase (deaminating); L-cystathionine cysteine-lyase (deaminating, 2-oxobutanoate-forming); L-cystathionine cysteine-lyase (deaminating; obsolete duplicate of rxn00742, rxn33426, rxn33428, rxn33507
rxn33426 | Cystathionine gamma-lyase | H2O + Cystathionine <=> NH3 + L-Cysteine + 2-Oxobutyrate | EC 4.4.1.1; KEGG R01001; MetaCyc CYSTAGLY-RXN; BiGG CYS3, CYSTGL, CYSTGLr; also called L-Cystathionine Lysteine-lyase (deaminating); L-cystathionine cysteine-lyase (deaminating); L-cystathionine cysteine-lyase (deaminating, 2-oxobutanoate-forming); L-cystathionine cysteine-lyase (deaminating; obsolete duplicate of rxn00742, rxn30306, rxn33428, rxn33507
rxn33428 | Cystathionine gamma-lyase | H2O + Cystathionine <=> NH3 + L-Cysteine + 2-Oxobutyrate | EC 4.4.1.1; KEGG R01001; MetaCyc CYSTAGLY-RXN; BiGG CYS3, CYSTGL, CYSTGLr; also called L-Cystathionine Lysteine-lyase (deaminating); L-cystathionine cysteine-lyase (deaminating); L-cystathionine cysteine-lyase (deaminating, 2-oxobutanoate-forming); L-cystathionine cysteine-lyase (deaminating; obsolete duplicate of rxn00742, rxn30306, rxn33426, rxn33507
rxn33507 | Cystathionine gamma-lyase | H2O + Cystathionine <=> NH3 + L-Cysteine + 2-Oxobutyrate | EC 4.4.1.1; KEGG R01001; MetaCyc CYSTAGLY-RXN; BiGG CYS3, CYSTGL, CYSTGLr; also called L-Cystathionine Lysteine-lyase (deaminating); L-cystathionine cysteine-lyase (deaminating); L-cystathionine cysteine-lyase (deaminating, 2-oxobutanoate-forming); L-cystathionine cysteine-lyase (deaminating; obsolete duplicate of rxn00742, rxn30306, rxn33426, rxn33428
rxn34670 | cystathionine beta-lyase, cystine | H2O + L-Cystine <=> NH3 + Pyruvate + Thiocysteine | EC 4.4.1.1, 4.4.1.8; KEGG R02408; MetaCyc CYSTHIOCYS-RXN; Rhea 24927, 24928, 24929, 24930; also called L-Cystine L-Cysteine-lyase (deaminating); L-Cystine Lysteine-lyase (deaminating); obsolete duplicate of rxn01735
rxn00949 | L-homocysteine hydrogen-sulfide-lyase (deaminating; 2-oxobutanoate-forming) | H2O + Homocysteine <=> NH3 + H+ + 2-Oxobutyrate + H2S | EC 4.4.1.2; KEGG R01283; MetaCyc HOMOCYSTEINE-DESULFHYDRASE-RXN; Rhea 14501, 14502, 14503, 14504; also called L-Homocysteine hydrogen-sulfide-lyase (deaminating); L-homocysteine hydrogen-sulfide-lyase (deaminating); L-homocysteine hydrogen-sulfide-lyase (deaminating, 2-oxobutanoate-forming); L-homocysteine hydrogen-sulfide-lyase (deaminating
rxn14246 | L-homocysteine hydrogen-sulfide-lyase | Homocysteine <=> H+ + H2S + 2-Aminobut-2-enoate | EC 4.4.1.2; KEGG R08633; MetaCyc RXN-15148
rxn01876 | S,S-Dimethyl-beta-propiothetin dimethyl-sulfide-lyase | DMSP => H+ + Acrylate + Methyl sulfide | EC 4.4.1.3; KEGG R02574; MetaCyc DIMETHYLPROPIOTHETIN-DETHIOMETHYLASE-RXN; Rhea 19965, 19966, 19967, 19968; also called S,S-dimethyl-beta-propiothetin dimethyl-sulfide-lyase (acrylate-forming); desulfhydrase; dimethylpropiothetin dethiomethylase
rxn19568 | desulfhydrase | DMSP => H+ + Acrylate + Methyl sulfide | EC 4.4.1.3; KEGG R02574; MetaCyc DIMETHYLPROPIOTHETIN-DETHIOMETHYLASE-RXN; Rhea 19965, 19966, 19967, 19968; also called S,S-Dimethyl-beta-propiothetin dimethyl-sulfide-lyase; S,S-dimethyl-beta-propiothetin dimethyl-sulfide-lyase; S,S-dimethyl-beta-propiothetin dimethyl-sulfide-lyase (acrylate-forming); dimethylpropiothetin dethiomethylase; obsolete duplicate of rxn01876
rxn06517 | S-Alkyl-L-cysteine S-oxide alkyl-sulfenate-lyase | S-Alkyl-L-cysteine S-oxide <=> Dehydroalanine + Alkyl sulfenate | EC 4.4.1.4; KEGG R03901; Rhea 20141, 20142, 20143, 20144
rxn19143 | alliinase | S-Alkyl-L-Cysteine-S-Oxides <=> Dehydroalanine + Alkyl-Sulfenates | EC 4.4.1.4; MetaCyc ALLIIN-LYASE-RXN; also called L-cysteine sulfoxide lyase; S-alkyl-L-cysteine S-oxide alkyl-sulfenate-lyase (2-aminoacrylate-forming); S-alkyl-L-cysteine sulfoxide lyase; S-alkylcysteine sulfoxide lyase
rxn25219 | RXN-8898.c | Alliin <=> Dehydroalanine + allylsulfenate | EC 4.4.1.4; MetaCyc RXN-8898; Rhea 54688, 54689, 54690, 54691
rxn25225 | RXN-8909.c | H2O + PRENSCO <=> NH3 + Pyruvate + 1-propenylsulfenate | EC 4.4.1.4; MetaCyc RXN-8909
rxn25230 | RXN-8916.c | H2O + 3-(ethylsulfinyl)-L-alanine <=> NH3 + Pyruvate + ethylsulfenate | EC 4.4.1.4; MetaCyc RXN-8916
rxn01834 | (R)-S-Lactoylglutathione methylglyoxal-lyase (isomerizing) | (R)-S-Lactoylglutathione <=> GSH + 2-Oxopropanal | EC 4.4.1.5; dG'0 5.6 +/- 0.0 kcal/mol (openTECR); KEGG R02530; MetaCyc GLYOXI-RXN; BiGG GLO1, LGTHL; Rhea 19069, 19070, 19071, 19072; also called (R)-S-lactoylglutathione methylglyoxal-lyase (isomerizing, glutathione-forming); aldoketomutase; glyoxylase I; ketone-aldehyde mutase
rxn33394 | GLYOXI-RXN.d | (R)-S-Lactoylglutathione <=> GSH + 2-Oxopropanal | EC 4.4.1.5; dG'0 5.6 +/- 0.0 kcal/mol (openTECR); KEGG R02530; MetaCyc GLYOXI-RXN; BiGG GLO1, LGTHL; Rhea 19069, 19070, 19071, 19072; also called (R)-S-Lactoylglutathione methylglyoxal-lyase (isomerizing); (R)-S-lactoylglutathione methylglyoxal-lyase (isomerizing); (R)-S-lactoylglutathione methylglyoxal-lyase (isomerizing, glutathione-forming); aldoketomutase; obsolete duplicate of rxn01834, rxn38131, rxn38132
rxn38131 | GLYOXI-RXN.e | (R)-S-Lactoylglutathione <=> GSH + 2-Oxopropanal | EC 4.4.1.5; dG'0 5.6 +/- 0.0 kcal/mol (openTECR); KEGG R02530; MetaCyc GLYOXI-RXN; BiGG GLO1, LGTHL; Rhea 19069, 19070, 19071, 19072; also called (R)-S-Lactoylglutathione methylglyoxal-lyase (isomerizing); (R)-S-lactoylglutathione methylglyoxal-lyase (isomerizing); (R)-S-lactoylglutathione methylglyoxal-lyase (isomerizing, glutathione-forming); aldoketomutase; obsolete duplicate of rxn01834, rxn33394, rxn38132
rxn38132 | GLYOXI-RXN.n | (R)-S-Lactoylglutathione <=> GSH + 2-Oxopropanal | EC 4.4.1.5; dG'0 5.6 +/- 0.0 kcal/mol (openTECR); KEGG R02530; MetaCyc GLYOXI-RXN; BiGG GLO1, LGTHL; Rhea 19069, 19070, 19071, 19072; also called (R)-S-Lactoylglutathione methylglyoxal-lyase (isomerizing); (R)-S-lactoylglutathione methylglyoxal-lyase (isomerizing); (R)-S-lactoylglutathione methylglyoxal-lyase (isomerizing, glutathione-forming); aldoketomutase; obsolete duplicate of rxn01834, rxn33394, rxn38131
rxn06282 | S-Alkyl-L-cysteine alkylthiol-lyase (deaminating) | H2O + S-Alkyl-L-cysteine <=> NH3 + Pyruvate + Alkyl thiol | EC 4.4.1.6; KEGG R02953
rxn27095 | alkyl cysteine lyase | H2O + S-Alkyl-L-Cysteines <=> NH3 + Pyruvate + Alkyl-Thiols | EC 4.4.1.6; MetaCyc S-ALKYLCYSTEINE-LYASE-RXN; also called S-alkyl-L-cysteinase; S-alkyl-L-cysteine alkyl-thiol-lyase (deaminating, pyruvate-forming); S-alkyl-L-cysteine alkylthiol-lyase (deaminating); S-alkyl-L-cysteine lyase
rxn00950 | Cystathionine L-homocysteine-lyase (deaminating) | H2O + Cystathionine <=> NH3 + Pyruvate + Homocysteine | EC 4.4.1.8; dG'0 -0.5 +/- 0.7 kcal/mol (eQuilibrator); KEGG R01285; BiGG CYSTLr, YFR055W; also called Cystathionine beta-lyase; L-Cystathionine L-homocysteine-lyase (deaminating)
rxn03379 | Selenocystathionine L-homocysteine-lyase (deaminating) | H2O + Selenocystathionine <=> NH3 + Pyruvate + Selenohomocysteine | EC 4.4.1.8; KEGG R04941; MetaCyc RXN-12729
rxn15166 | L-cystathionine L-homocysteine-lyase (deaminating; pyruvate-forming) | H2O + L-Cystathionine <=> NH3 + Pyruvate + Homocysteine | EC 4.4.1.8; dG'0 -0.5 +/- 0.7 kcal/mol (eQuilibrator); KEGG R01286; MetaCyc CYSTATHIONINE-BETA-LYASE-RXN; BiGG CYSTL, CYSTLp; Rhea 13965, 13966, 13967, 13968; also called Beta-cystathionase; Cysteine lyase; Cystine lyase; L-cystathionine L-homocysteine-lyase (deaminating)
rxn19347 | cystathionine L-homocysteine-lyase (deaminating) | H2O + L-Cystathionine <=> NH3 + Pyruvate + Homocysteine | EC 4.4.1.8; dG'0 -0.5 +/- 0.7 kcal/mol (eQuilibrator); KEGG R01286; MetaCyc CYSTATHIONINE-BETA-LYASE-RXN; BiGG CYSTL, CYSTLp; Rhea 13965, 13966, 13967, 13968; also called Beta-cystathionase; Cysteine lyase; Cystine lyase; L-cystathionine L-homocysteine-lyase (deaminating); obsolete duplicate of rxn15166, rxn30001, rxn30363, rxn30634, rxn35282
rxn30001 | cystathionine b-lyase | H2O + L-Cystathionine <=> NH3 + Pyruvate + Homocysteine | EC 4.4.1.8; dG'0 -0.5 +/- 0.7 kcal/mol (eQuilibrator); KEGG R01286; MetaCyc CYSTATHIONINE-BETA-LYASE-RXN; BiGG CYSTL, CYSTLp; Rhea 13965, 13966, 13967, 13968; also called Beta-cystathionase; Cysteine lyase; Cystine lyase; L-cystathionine L-homocysteine-lyase (deaminating); obsolete duplicate of rxn15166, rxn19347, rxn30363, rxn30634, rxn35282
rxn30363 | cystathione b-lyase, peroxisomal | H2O + L-Cystathionine <=> NH3 + Pyruvate + Homocysteine | EC 4.4.1.8; dG'0 -0.5 +/- 0.7 kcal/mol (eQuilibrator); KEGG R01286; MetaCyc CYSTATHIONINE-BETA-LYASE-RXN; BiGG CYSTL, CYSTLp; Rhea 13965, 13966, 13967, 13968; also called Beta-cystathionase; Cysteine lyase; Cystine lyase; L-cystathionine L-homocysteine-lyase (deaminating); obsolete duplicate of rxn15166, rxn19347, rxn30001, rxn30634, rxn35282
rxn30634 | CYSTATHIONINE-BETA-LYASE-RXN | H2O + L-Cystathionine <=> NH3 + Pyruvate + Homocysteine | EC 4.4.1.8; dG'0 -0.5 +/- 0.7 kcal/mol (eQuilibrator); KEGG R01286; MetaCyc CYSTATHIONINE-BETA-LYASE-RXN; BiGG CYSTL, CYSTLp; Rhea 13965, 13966, 13967, 13968; also called Beta-cystathionase; Cysteine lyase; Cystine lyase; L-cystathionine L-homocysteine-lyase (deaminating); obsolete duplicate of rxn15166, rxn19347, rxn30001, rxn30363, rxn35282
rxn33072 | Selenocystathionine L-homocysteine-lyase (deaminating) | H2O + Selenocystathionine <=> NH3 + Pyruvate + Selenohomocysteine | EC 4.4.1.8; not balanced as written (CPDFORMERROR)
rxn33157 | Cystathionine beta-lyase | H2O + Cystathionine <=> NH3 + Pyruvate + Homocysteine | EC 4.4.1.8; dG'0 -0.5 +/- 0.7 kcal/mol (eQuilibrator); KEGG R01285; BiGG CYSTLr, YFR055W; also called Cystathionine L-homocysteine-lyase (deaminating); L-Cystathionine L-homocysteine-lyase (deaminating); obsolete duplicate of rxn00950
rxn33983 | Cystathionine-beta-lyase | H2O + Cystathionine <=> NH3 + Pyruvate + Homocysteine | EC 4.4.1.8; dG'0 -0.1 +/- 0.7 kcal/mol (eQuilibrator)
rxn35282 | cystathionine beta-lyase | H2O + L-Cystathionine <=> NH3 + Pyruvate + Homocysteine | EC 4.4.1.8; dG'0 -0.5 +/- 0.7 kcal/mol (eQuilibrator); KEGG R01286; MetaCyc CYSTATHIONINE-BETA-LYASE-RXN; BiGG CYSTL, CYSTLp; Rhea 13965, 13966, 13967, 13968; also called Beta-cystathionase; Cysteine lyase; Cystine lyase; L-cystathionine L-homocysteine-lyase (deaminating); obsolete duplicate of rxn15166, rxn19347, rxn30001, rxn30363, rxn30634
rxn35485 | Selenocystathionine L-homocysteine-lyase (deaminating), cytosol | H2O + Selenocystathionine <=> NH3 + Pyruvate + H+ + Selenohomocysteine | EC 4.4.1.8; also called Selenocystathionine L-homocysteine-lyase (deaminating); not balanced as written (CPDFORMERROR); obsolete duplicate of rxn33072, rxn35486
rxn35486 | Selenocystathionine L-homocysteine-lyase (deaminating), chloroplast | H2O + Selenocystathionine <=> NH3 + Pyruvate + H+ + Selenohomocysteine | EC 4.4.1.8; also called Selenocystathionine L-homocysteine-lyase (deaminating); not balanced as written (CPDFORMERROR); obsolete duplicate of rxn33072, rxn35485
rxn02041 | Cysteine hydrogen-sulfide-lyase (adding HCN) | HCN + Cysteine => H+ + H2S + L-3-Cyanoalanine | EC 4.4.1.9; KEGG R02846
rxn02516 | L-cysteine hydrogen-sulfide-lyase (adding HCN) | L-Cysteine + HCN => H+ + H2S + L-3-Cyanoalanine | EC 4.4.1.9; KEGG R02846, R03524; MetaCyc L-3-CYANOALANINE-SYNTHASE-RXN; Rhea 17821, 17822, 17823, 17824; also called Cysteine hydrogen-sulfide-lyase (adding HCN); L-3-cyanoalanine synthase; L-cysteine hydrogen-sulfide-lyase (adding hydrogen cyanide, L-3-cyanoalanine-forming); beta-cyano-L-alanine synthase
rxn15369 | Cysteine hydrogen-sulfide-lyase (adding HCN) | L-Cysteine + HCN => H+ + H2S + L-3-Cyanoalanine | EC 4.4.1.9; KEGG R02846, R03524; MetaCyc L-3-CYANOALANINE-SYNTHASE-RXN; Rhea 17821, 17822, 17823, 17824; also called L-3-cyanoalanine synthase; L-cysteine hydrogen-sulfide-lyase (adding HCN); L-cysteine hydrogen-sulfide-lyase (adding hydrogen cyanide, L-3-cyanoalanine-forming); beta-cyano-L-alanine synthase; obsolete duplicate of rxn02516, rxn19997